FOXS1: pathway-derived functional interactions
Reactome functional interaction network. Organism: Homo sapiens.

- FOXS1 is acted on by [expression control] CTCF.